sinensetin
Danio rerio, Comparative Toxicogenomics Database, MeSH C059295

Sinensetin results in decreased expression of mRNA:
- flt1, hrasa, kdrl (PMID 22707269)
